AmbC (ambC, PA2304)

Organism: Pseudomonas aeruginosa PAO1
Location: Cytoplasmic
General function: oxidation-reduction process
Specific function: oxidoreductase activity

Gene Ontology:
Function: oxidoreductase activity
Process: oxidation-reduction process